OR2L8 (olfactory receptor, family 2, subfamily L, member 8)
Signalling relations curated in SPIKE. Organism: Homo sapiens.

Member of: Olfactory receptors-F2 (family)